Posaconazole Drug Metabolism Action Pathway (PW145346)

Organism: Homo sapiens
Category: Drug Action

Compounds and other labels in the diagram:
Posaconazole